ModelSEED biochemistry: EC 1.1.2

42 reactions.

rxn04790 | isethionate:ferricytochrome-c oxidoreductase | 2 Cytochrome c3+ + Isethionate <=> 2 Cytochrome c2+ + Sulfoacetaldehyde | EC 1.1.2.-; KEGG R06981
rxn00626 | D-Mannitol:ferricytochrome-c 2-oxidoreductase | 2 Cytochrome c3+ + D-Mannitol <=> D-Fructose + 2 Cytochrome c2+ | EC 1.1.2.2; KEGG R00865
rxn01382 | Ribitol:ferricytochrome-c 2-oxidoreductase | 2 Cytochrome c3+ + Ribitol <=> 2 Cytochrome c2+ + D-Ribulose | EC 1.1.2.2; KEGG R01892
rxn15275 | Ribitol:ferricytochrome-c 2-oxidoreductase | 2 Cytochrome c3+ + Ribitol <=> 2 Cytochrome c2+ + alpha-D-Ribulose | EC 1.1.2.2; KEGG R01892
rxn20175 | D-mannitol:ferricytochrome-c 2-oxidoreductase | D-Mannitol + Cytochromes-C-Oxidized <=> 2 H+ + D-Fructose + Cytochromes-C-Reduced | EC 1.1.2.2; MetaCyc MANNITOL-DEHYDROGENASE-CYTOCHROME-RXN; also called mannitol dehydrogenase (cytochrome); polyol dehydrogenase; not balanced as written (CI:1)
rxn45877 | unnamed reaction | D-Mannitol + 2 Cytochromes-C-Oxidized <=> 2 H+ + D-Fructose + 2 Cytochromes-C-Reduced | EC 1.1.2.2; MetaCyc MANNITOL-DEHYDROGENASE-CYTOCHROME-RXN
rxn00145 | (S)-Lactate:ferricytochrome-c 2-oxidoreductase | 2 Cytochrome c3+ + L-Lactate <=> Pyruvate + 2 Cytochrome c2+ | EC 1.1.2.3; KEGG R00196; BiGG CYB2, L-LACD, L-LACDm, L_LACD; also called Cytochrome b2; L-Lactate dehydrogenase (ferricytochrome); L-Lactate dehydrogenase irreversible
rxn08792 | lactate oxidation | L-Lactate + Ubiquinone-8 => Pyruvate + Ubiquinol-8 | EC 1.1.2.3; BiGG L-LACD2, L_LACD2; also called L-Lactate dehydrogenase (ubiquinone)
rxn08793 | L-Lactate dehydrogenase (menaquinone) | L-Lactate + Menaquinone 8 <=> Pyruvate + Menaquinol 8 | EC 1.1.2.3; BiGG L-LACD3, L_LACD3
rxn13719 | L-Lactate dehydrogenase (menaquinone-7) | L-Lactate + Menaquinone 7 <=> Pyruvate + mql7 | EC 1.1.2.3; BiGG L-LACD4; not balanced as written (MI:C:-25/H:-42)
rxn13720 | L-Lactate dehydrogenase (methylmenaquinone-7) | L-Lactate + methylmenaquinone 7 <=> Pyruvate + methymenaquinol 7 | EC 1.1.2.3; BiGG L-LACD5
rxn20010 | L-lactate dehydrogenase (cytochrome) | L-Lactate + 2 Cytochromes-C-Oxidized <=> Pyruvate + 2 H+ + 2 Cytochromes-C-Reduced | EC 1.1.2.3; MetaCyc L-LACTATE-DEHYDROGENASE-CYTOCHROME-RXN; also called (S)-lactate:ferricytochrome-c 2-oxidoreductase; L(+)-lactate:cytochrome c oxidoreductase; L-lactate cytochrome c oxidoreductase; L-lactate cytochrome c reductase
rxn30103 | Cytochrome b2, mitochondrial | 2 Cytochrome c3+ + L-Lactate <=> Pyruvate + 2 Cytochrome c2+ | EC 1.1.2.3; KEGG R00196; BiGG CYB2, L-LACD, L-LACDm, L_LACD; also called (S)-Lactate:ferricytochrome-c 2-oxidoreductase; Cytochrome b2; L-Lactate dehydrogenase (ferricytochrome); L-Lactate dehydrogenase irreversible; obsolete duplicate of rxn00145, rxn34237, rxn35452
rxn34237 | L-Lactate dehydrogenase (ferricytochrome) | 2 Cytochrome c3+ + L-Lactate <=> Pyruvate + 2 Cytochrome c2+ | EC 1.1.2.3; KEGG R00196; BiGG CYB2, L-LACD, L-LACDm, L_LACD; also called (S)-Lactate:ferricytochrome-c 2-oxidoreductase; Cytochrome b2; L-Lactate dehydrogenase irreversible; obsolete duplicate of rxn00145, rxn30103, rxn35452
rxn35452 | L-Lactate dehydrogenase (ferricytochrome) | 2 Cytochrome c3+ + L-Lactate <=> Pyruvate + 2 Cytochrome c2+ | EC 1.1.2.3; KEGG R00196; BiGG CYB2, L-LACD, L-LACDm, L_LACD; also called (S)-Lactate:ferricytochrome-c 2-oxidoreductase; Cytochrome b2; L-Lactate dehydrogenase irreversible; obsolete duplicate of rxn00145, rxn30103, rxn34237
rxn00146 | (R)-Lactate:ferricytochrome-c 2-oxidoreductase | 2 Cytochrome c3+ + D-Lactate <=> Pyruvate + 2 Cytochrome c2+ | EC 1.1.2.4; KEGG R00197; BiGG D-LACDm; also called D-lactate dehydrogenase
rxn13717 | D-lactate dehydrogenase | D-Lactate + Menaquinone 7 <=> Pyruvate + mql7 | EC 1.1.2.4; BiGG LDH_D4; not balanced as written (MI:C:-25/H:-42)
rxn13718 | D-lactate dehydrogenase | D-Lactate + methylmenaquinone 7 <=> Pyruvate + methymenaquinol 7 | EC 1.1.2.4; BiGG LDH_D5
rxn19372 | D-lactate dehydrogenase (cytochrome) | D-Lactate + 2 Cytochromes-C-Oxidized <=> Pyruvate + 2 H+ + 2 Cytochromes-C-Reduced | EC 1.1.2.4; MetaCyc D-LACTATE-DEHYDROGENASE-CYTOCHROME-RXN; also called (R)-lactate:ferricytochrome-c 2-oxidoreductase; D-(-)-lactic cytochrome c reductase; D-lactate (cytochrome) dehydrogenase; D-lactate ferricytochrome c oxidoreductase
rxn19373 | D-lactate dehydrogenase (cytochrome) | D-Lactate + 2 Cytochromes-C-Oxidized <=> Pyruvate + 2 H+ + 2 Cytochromes-C-Reduced | EC 1.1.2.4; MetaCyc D-LACTATE-DEHYDROGENASE-CYTOCHROME-RXN; also called (R)-lactate:ferricytochrome-c 2-oxidoreductase; D-(-)-lactic cytochrome c reductase; D-lactate (cytochrome) dehydrogenase; D-lactate ferricytochrome c oxidoreductase; obsolete duplicate of rxn19372, rxn27775
rxn27775 | Lactic acid dehydrogenase | D-Lactate + 2 Cytochromes-C-Oxidized <=> Pyruvate + 2 H+ + 2 Cytochromes-C-Reduced | EC 1.1.2.4; MetaCyc D-LACTATE-DEHYDROGENASE-CYTOCHROME-RXN; also called (R)-lactate:ferricytochrome-c 2-oxidoreductase; D-(-)-lactic cytochrome c reductase; D-lactate (cytochrome) dehydrogenase; D-lactate dehydrogenase (cytochrome); obsolete duplicate of rxn19372, rxn19373
rxn30364 | D-lactate dehydrogenase, mitochondrial | 2 Cytochrome c3+ + D-Lactate <=> Pyruvate + 2 Cytochrome c2+ | EC 1.1.2.4; KEGG R00197; BiGG D-LACDm; also called (R)-Lactate:ferricytochrome-c 2-oxidoreductase; D-lactate dehydrogenase; obsolete duplicate of rxn00146
rxn32368 | D-lactate dehydrogenase (cytochrome) | D-Lactate + 2 Cytochromes-C-Oxidized <=> Pyruvate + 2 H+ + 2 Cytochrome c2+ | EC 1.1.2.4; not balanced as written (MI:C:16/H:22/N:8/O:8/R:4|CI:2)
rxn15020 | (R)-Lactate:ferricytochrome-c-553 2-oxidoreductase | D-Lactate + 2 Ferricytochrome c-553 <=> Pyruvate + 2 Ferrocytochrome c-553 | EC 1.1.2.5; KEGG R00198; not balanced as written (CPDFORMERROR)
rxn16894 | D-lactate dehydrogenase (cytochrome c-553) | D-Lactate + 2 Oxidized-cytochromes-c553 <=> Pyruvate + 2 H+ + 2 Reduced-cytochromes-c553 | EC 1.1.2.5; MetaCyc 1.1.2.5-RXN; also called (R)-lactate:ferricytochrome-c-553 2-oxidoreductase
rxn06320 | Polyvinyl-alcohol:(acceptor) oxidoreductase | A + PVA <=> AH2 + Oxidized polyvinyl alcohol | EC 1.1.2.6, 1.1.99.23; KEGG R03136; not balanced as written (CPDFORMERROR)
rxn21628 | polyvinyl alcohol:ferricytochrome-c oxidoreductase | Cytochromes-C-Oxidized + POLYVINYL-ALCOHOL <=> 4 H+ + Cytochromes-C-Reduced + Oxidized-Polyvinyl-Alcohol | EC 1.1.2.6; MetaCyc RXN-11316; also called PVA dehydrogenase; PVADH; polyvinyl alcohol dehydrogenase (cytochrome); not balanced as written (CI:3)
rxn21629 | polyvinyl alcohol:ferricytochrome-c oxidoreductase | Cytochromes-C-Oxidized + POLYVINYL-ALCOHOL <=> 4 H+ + Cytochromes-C-Reduced + Oxidized-Polyvinyl-Alcohol | EC 1.1.2.6; MetaCyc RXN-11316; also called PVA dehydrogenase; PVADH; polyvinyl alcohol dehydrogenase (cytochrome); not balanced as written (CI:3); obsolete duplicate of rxn21628
rxn43655 | unnamed reaction | 2 Cytochromes-C-Oxidized + POLYVINYL-ALCOHOL <=> 4 H+ + 2 Cytochromes-C-Reduced + Oxidized-Polyvinyl-Alcohol | EC 1.1.2.6; MetaCyc RXN-11316; not balanced as written (CI:2)
rxn14207 | methanol:ferricytochrome-c oxidoreductase | 2 Cytochrome c3+ + Methanol <=> Formaldehyde + 2 Cytochrome c2+ | EC 1.1.2.7; KEGG R01146; also called methanol dehydrogenase
rxn15989 | ethanol:cytochrome c oxidoreductase | Ethanol + 2 Cytochrome cL <=> Acetaldehyde + 2 Reduced cytochrome cL | EC 1.1.2.7; KEGG R09127; not balanced as written (CPDFORMERROR)
rxn15990 | 2-chloroethanol:cytochrome c oxidoreductase | 2-Chloroethanol + 2 Cytochrome cL <=> 2-Chloroethanal + 2 Reduced cytochrome cL | EC 1.1.2.7; KEGG R09128; not balanced as written (CPDFORMERROR)
rxn21641 | methanol dehydrogenase (cytochrome c) | 2 Cytochromes-CL-Ox + Primary-Alcohols <=> 2 H+ + Aldehydes + 2 Cytochromes-CL-Red | EC 1.1.2.7; MetaCyc RXN-11332; also called MDH; methanol dehydrogenase; methanol:cytochrome c oxidoreductase
rxn21642 | methanol dehydrogenase (cytochrome c) | 2 Cytochromes-CL-Ox + Primary-Alcohols <=> 2 H+ + Aldehydes + 2 Cytochromes-CL-Red | EC 1.1.2.7; MetaCyc RXN-11332; also called MDH; methanol dehydrogenase; methanol:cytochrome c oxidoreductase; obsolete duplicate of rxn21641
rxn23811 | methanol dehydrogenase (cytochrome c) | Methanol + 2 Cytochromes-CL-Ox <=> Formaldehyde + 2 H+ + 2 Cytochromes-CL-Red | EC 1.1.2.7, 1.1.2.e; MetaCyc RXN-2861
rxn23812 | methanol dehydrogenase (cytochrome c) | Methanol + 2 Cytochromes-CL-Ox <=> Formaldehyde + 2 H+ + 2 Cytochromes-CL-Red | EC 1.1.2.7, 1.1.2.e; MetaCyc RXN-2861; obsolete duplicate of rxn23811
rxn03431 | R05062 | PQQH2 + 2-Propyn-1-al <=> Pyrroloquinoline-quinone + NA 1986 | EC 1.1.2.8; KEGG R05062; Rhea 31247, 31248, 31249, 31250
rxn03517 | ethanol:cytochrome c oxidoreductase | Pyrroloquinoline-quinone + Ethanol <=> Acetaldehyde + PQQH2 | EC 1.1.2.8; KEGG R05198; BiGG ALCDkt; also called alcohol dehydrogenase, forward rxn (ethanol -> acetaldehyde)
rxn03597 | 2-chloroethanol:cytochrome c oxidoreductase | Pyrroloquinoline-quinone + 2-Chloroethanol <=> PQQH2 + 2-Chloroethanal | EC 1.1.2.8; KEGG R05285
rxn21643 | type I quinoprotein alcohol dehydrogenase | 2 Cytochromes-C550-Ox + Primary-Alcohols <=> 2 H+ + Aldehydes + 2 Cytochromes-C550-Red | EC 1.1.2.8; MetaCyc RXN-11333; also called alcohol dehydrogenase (cytochrome c); alcohol:cytochrome c oxidoreductase; quinoprotein ethanol dehydrogenase
rxn21644 | type I quinoprotein alcohol dehydrogenase | 2 Cytochromes-C550-Ox + Primary-Alcohols <=> 2 H+ + Aldehydes + 2 Cytochromes-C550-Red | EC 1.1.2.8; MetaCyc RXN-11333; also called alcohol dehydrogenase (cytochrome c); alcohol:cytochrome c oxidoreductase; quinoprotein ethanol dehydrogenase; obsolete duplicate of rxn21643
rxn40766 | unnamed reaction | n-Butanol + 2 Cytochromes-C-Oxidized <=> 2 H+ + Butanal + 2 Cytochromes-C-Reduced | EC 1.1.2.9; MetaCyc RXN-17642